p-Aminohippuric Acid
Mus musculus, Comparative Toxicogenomics Database, MeSH D010130

Interactions in context:
- Barium promotes the reaction [SLC22A12 protein results in increased uptake of p-Aminohippuric Acid] (PMID 15284287)
- Diethyl Pyrocarbonate inhibits the reaction [SLC22A12 protein results in increased uptake of p-Aminohippuric Acid] (PMID 15284287)
- Ouabain promotes the reaction [SLC22A12 protein results in increased uptake of p-Aminohippuric Acid] (PMID 15284287)
- Potassium promotes the reaction [SLC22A12 protein results in increased uptake of p-Aminohippuric Acid] (PMID 15284287)
- SLC22A12 protein results in increased uptake of p-Aminohippuric Acid (PMID 15284287)
- p-Aminohippuric Acid inhibits the reaction [SLC22A20 protein results in increased uptake of estrone sulfate] (PMID 16478971)
- SLC22A6 protein affects the transport of p-Aminohippuric Acid (PMID 18216144)
- SLC22A7 protein results in increased uptake of p-Aminohippuric Acid (PMID 12065749)
- Cimetidine inhibits the reaction [SLC22A8 protein results in increased uptake of p-Aminohippuric Acid] (PMID 15100168)
- Enalapril inhibits the reaction [SLC22A8 protein results in increased uptake of p-Aminohippuric Acid] (PMID 15100168)
- Famotidine inhibits the reaction [SLC22A8 protein results in increased uptake of p-Aminohippuric Acid] (PMID 15100168)
- Ibuprofen inhibits the reaction [SLC22A8 protein results in increased uptake of p-Aminohippuric Acid] (PMID 15100168)
- SLC22A8 protein results in increased uptake of p-Aminohippuric Acid (PMID 15100168)
- tenoxicam inhibits the reaction [SLC22A8 protein results in increased uptake of p-Aminohippuric Acid] (PMID 15100168)
